Hydrogen Peroxide (part 16 of 23)
Homo sapiens, Comparative Toxicogenomics Database, MeSH D006861

- Hydrogen Peroxide results in increased DNA hypomethylation, in Neural Stem Cells, Cell Line, Tumor (PMID 27624276)
- [Buthionine Sulfoximine co-treated with Hydrogen Peroxide] results in increased DNA metabolic process, in Breast, Cell Line, Tumor (PMID 25781201)
- [[Buthionine Sulfoximine co-treated with Hydrogen Peroxide] results in increased DNA metabolic process] which results in increased abundance of 8-Hydroxy-2'-Deoxyguanosine, in Breast, Cell Line, Tumor (PMID 25781201)
- Hydrogen Peroxide results in increased DNA methylation, in Caco-2 Cells (PMID 29854080)
- [Vitamin E co-treated with Hydrogen Peroxide co-treated with Glucose] results in increased DNA methylation, in Caco-2 Cells (PMID 29854080)
- Vitamin E inhibits the reaction [Hydrogen Peroxide results in increased DNA methylation], in Caco-2 Cells (PMID 29854080)
- geniposide inhibits the reaction [Hydrogen Peroxide results in decreased DNA methylation on cytosine], in Hepatocytes (PMID 37940031)
- Hydrogen Peroxide affects DNA methylation on cytosine, in Stomach, Epithelial Cells, Cell Line (PMID 37121742)
- [Hydrogen Peroxide affects DNA methylation on cytosine] which results in decreased abundance of 5-Methylcytosine, in Stomach, Epithelial Cells, Cell Line (PMID 37121742)
- [Hydrogen Peroxide affects DNA methylation on cytosine] which results in increased abundance of 5-hydroxymethyl-2'-deoxycytidine, in Stomach, Epithelial Cells, Cell Line (PMID 37121742)
- Hydrogen Peroxide results in decreased DNA methylation on cytosine, in Hepatocytes (PMID 37940031)
- geniposide inhibits the reaction [Hydrogen Peroxide results in decreased DNA-methyltransferase activity], in Hepatocytes (PMID 37940031)
- Hydrogen Peroxide results in decreased DNA-methyltransferase activity, in Hepatocytes (PMID 37940031)
- Hydrogen Peroxide results in increased DNA modification, in Colon, Cell Line, Tumor (PMID 25030372)
- Hydrogen Peroxide results in increased DNA modification, in Fibroblasts, Cells, Cultured (PMID 28285367)
- [Hydrogen Peroxide results in increased DNA modification] which results in increased abundance of 8-Hydroxy-2'-Deoxyguanosine, in Fibroblasts, Cells, Cultured (PMID 28285367)
- Oxygen deficiency promotes the reaction [Hydrogen Peroxide results in increased DNA modification], in Colon, Cell Line, Tumor (PMID 25030372)
- Hydrogen Peroxide results in decreased DNA replication, in Pleura, Epithelial Cells (PMID 1323425)
- Hydrogen Peroxide affects endocannabinoid signaling pathway, in Fibroblasts, Cells, Cultured (PMID 28285367)
- [Hydrogen Peroxide affects endocannabinoid signaling pathway] which results in decreased abundance of anandamide, in Fibroblasts, Cells, Cultured (PMID 28285367)
- [Hydrogen Peroxide affects endocannabinoid signaling pathway] which results in decreased abundance of glyceryl 2-arachidonate, in Fibroblasts, Cells, Cultured (PMID 28285367)
- Hydrogen Peroxide affects establishment of mitochondrion localization, in Neuroepithelial Cells, Cell Line, Tumor (PMID 25693864)
- [Hydrogen Peroxide promotes the reaction [VDAC2 protein binds to VDAC2 protein]] which results in increased establishment of protein localization to mitochondrion, in Hep G2 Cells (PMID 29229420)
- [Hydrogen Peroxide results in increased protein complex oligomerization] which results in increased establishment of protein localization to mitochondrion, in Hep G2 Cells (PMID 29229420)
- [[Hydrogen Peroxide results in increased protein complex oligomerization] which results in increased establishment of protein localization to mitochondrion] which affects the localization of VDAC2 protein, in Hep G2 Cells (PMID 29229420)
- Hydrogen Peroxide results in increased Fc-gamma receptor signaling pathway involved in phagocytosis, in Monocytes (PMID 3049672)
- Hydrogen Peroxide results in increased Fc-gamma receptor signaling pathway involved in phagocytosis, in Neutrophils (PMID 3049672)
- ferrostatin-1 inhibits the reaction [Hydrogen Peroxide promotes the reaction [[Paraquat co-treated with Maneb] results in increased ferroptosis]], in Dopaminergic Neurons, Cell Line, Tumor (PMID 30797899)
- Hydrogen Peroxide promotes the reaction [[Paraquat co-treated with Maneb] results in increased ferroptosis], in Dopaminergic Neurons, Cell Line, Tumor (PMID 30797899)
- Hydrogen Peroxide results in decreased G1/S transition of mitotic cell cycle, in Fibroblasts, Cell Line (PMID 18957176)
- Kangen-karyu inhibits the reaction [Hydrogen Peroxide results in decreased G1/S transition of mitotic cell cycle], in Fibroblasts, Cell Line (PMID 18957176)
- Hydrogen Peroxide affects GDP metabolic process, in Myocytes, Cardiac, Cell Line, Transformed (PMID 35227738)
- [Hydrogen Peroxide affects GDP metabolic process] which results in increased abundance of Guanosine Diphosphate, in Myocytes, Cardiac, Cell Line, Transformed (PMID 35227738)
- Acetylcysteine inhibits the reaction [[Hydrogen Peroxide affects glutathione biosynthetic process] which results in increased abundance of Glutathione], in Retinal Pigment Epithelium, Cell Line (PMID 31157476)
- [Amitrole co-treated with Buthionine Sulfoximine co-treated with Carmustine co-treated with Hydrogen Peroxide] results in decreased glutathione biosynthetic process, in Hep G2 Cells (PMID 19723100)
- [Buthionine Sulfoximine co-treated with Carmustine co-treated with Hydrogen Peroxide] results in decreased glutathione biosynthetic process, in Hep G2 Cells (PMID 19723100)
- Dactinomycin inhibits the reaction [Hydrogen Peroxide results in increased glutathione biosynthetic process], in Liver, Cell Line, Tumor (PMID 31226288)
- EUK-134 inhibits the reaction [Hydrogen Peroxide results in decreased glutathione biosynthetic process], in Brain, Cell Line, Tumor (PMID 25005833)
- Hydrogen Peroxide affects glutathione biosynthetic process, in Retinal Pigment Epithelium, Cell Line (PMID 31157476)
- [Hydrogen Peroxide affects glutathione biosynthetic process] which results in increased abundance of Glutathione, in Retinal Pigment Epithelium, Cell Line (PMID 31157476)
- [Hydrogen Peroxide co-treated with Amitrole] results in increased glutathione biosynthetic process, in Hep G2 Cells (PMID 19723100)
- Hydrogen Peroxide results in decreased glutathione biosynthetic process, in Human Umbilical Vein Endothelial Cells (PMID 23329528)
- Hydrogen Peroxide results in decreased glutathione biosynthetic process, in Brain, Cell Line, Tumor (PMID 25005833, 25108166)
- Hydrogen Peroxide results in decreased glutathione biosynthetic process, in Placenta, Cell Line, Transformed (PMID 26339600)
- Hydrogen Peroxide results in decreased glutathione biosynthetic process, in Retinal Pigment Epithelium, Cell Line (PMID 29274434)
- Hydrogen Peroxide results in decreased glutathione biosynthetic process, in Retinal Pigment Epithelium, Cell Line, Transformed (PMID 29687528)
- Hydrogen Peroxide results in decreased glutathione biosynthetic process, in Blood Platelets (PMID 30461186)
- Hydrogen Peroxide results in decreased glutathione biosynthetic process, in Bronchi, Epithelial Cells, Cell Line (PMID 26419736)
- Hydrogen Peroxide results in increased glutathione biosynthetic process, in Liver, Cell Line, Tumor (PMID 31226288)
- luteolin-7-glucoside inhibits the reaction [[Hydrogen Peroxide affects glutathione biosynthetic process] which results in increased abundance of Glutathione], in Retinal Pigment Epithelium, Cell Line (PMID 31157476)
- nobiletin inhibits the reaction [Hydrogen Peroxide results in decreased glutathione biosynthetic process], in Retinal Pigment Epithelium, Cell Line, Transformed (PMID 29687528)
- [Quercetin co-treated with Hydrogen Peroxide] results in decreased glutathione biosynthetic process, in Hep G2 Cells (PMID 19723100)
- Quercetin inhibits the reaction [[Buthionine Sulfoximine co-treated with Carmustine co-treated with Hydrogen Peroxide] results in decreased glutathione biosynthetic process], in Hep G2 Cells (PMID 19723100)
- Quercetin inhibits the reaction [Hydrogen Peroxide results in decreased glutathione biosynthetic process], in Brain, Cell Line, Tumor (PMID 25108166)
- Resveratrol inhibits the reaction [Hydrogen Peroxide results in decreased glutathione biosynthetic process], in Human Umbilical Vein Endothelial Cells (PMID 23329528)
- Rutin inhibits the reaction [[Buthionine Sulfoximine co-treated with Carmustine co-treated with Hydrogen Peroxide] results in decreased glutathione biosynthetic process], in Hep G2 Cells (PMID 19723100)
- Saponins inhibits the reaction [Hydrogen Peroxide results in decreased glutathione biosynthetic process], in Retinal Pigment Epithelium, Cell Line (PMID 29274434)
- 4'-hydroxydiclofenac promotes the reaction [[Hydrogen Peroxide co-treated with MPO protein co-treated with Glutathione] results in increased glutathione derivative biosynthetic process] (PMID 28754375)
- desmethylnaproxen promotes the reaction [[Hydrogen Peroxide co-treated with MPO protein co-treated with Glutathione] results in increased glutathione derivative biosynthetic process] (PMID 28754375)
- [Hydrogen Peroxide co-treated with MPO protein co-treated with Glutathione] results in increased glutathione derivative biosynthetic process (PMID 28754375)
- [[Hydrogen Peroxide results in increased activity of MPO protein] which results in increased oxidation of Glutathione] which results in increased glutathione derivative biosynthetic process (PMID 28754375)
- 2''-galloylhyperin inhibits the reaction [Hydrogen Peroxide affects glutathione metabolic process], in Hep G2 Cells (PMID 28213291)
- 2''-galloylhyperin inhibits the reaction [[Hydrogen Peroxide affects glutathione metabolic process] which results in decreased abundance of Glutathione], in Hep G2 Cells (PMID 28213291)
- [4'-hydroxydiclofenac results in increased susceptibility to Hydrogen Peroxide] which affects glutathione metabolic process, in HL-60 Cells (PMID 28754375)
- [[4'-hydroxydiclofenac results in increased susceptibility to Hydrogen Peroxide] which affects glutathione metabolic process] which results in decreased abundance of Glutathione, in HL-60 Cells (PMID 28754375)
- Ascorbic Acid inhibits the reaction [[Hydrogen Peroxide affects glutathione metabolic process] which results in decreased abundance of Glutathione], in Fibroblasts, Cells, Cultured (PMID 28285367)
- bergenin inhibits the reaction [Hydrogen Peroxide results in increased glutathione metabolic process], in Nucleus Pulposus, Cells, Cultured (PMID 34499403)
- bergenin inhibits the reaction [[Hydrogen Peroxide results in increased glutathione metabolic process] which results in decreased abundance of Glutathione], in Nucleus Pulposus, Cells, Cultured (PMID 34499403)
- [Diclofenac results in increased susceptibility to Hydrogen Peroxide] which affects glutathione metabolic process, in HL-60 Cells (PMID 28754375)
- [[Diclofenac results in increased susceptibility to Hydrogen Peroxide] which affects glutathione metabolic process] which results in decreased abundance of Glutathione, in HL-60 Cells (PMID 28754375)
- Equol inhibits the reaction [[Hydrogen Peroxide affects glutathione metabolic process] which results in decreased abundance of Glutathione], in Periodontal Ligament, Stem Cells, Cells, Cultured (PMID 39743035)
- GLS2 protein inhibits the reaction [Hydrogen Peroxide affects glutathione metabolic process], in Neuroglia, Cell Line, Tumor (PMID 24276018)
- GLS2 protein inhibits the reaction [[Hydrogen Peroxide affects glutathione metabolic process] which results in decreased abundance of Glutathione], in Neuroglia, Cell Line, Tumor (PMID 24276018)
- GLS protein inhibits the reaction [Hydrogen Peroxide affects glutathione metabolic process], in Neuroglia, Cell Line, Tumor (PMID 24276018)
- GLS protein inhibits the reaction [[Hydrogen Peroxide affects glutathione metabolic process] which results in decreased abundance of Glutathione], in Neuroglia, Cell Line, Tumor (PMID 24276018)
- Hydrogen Peroxide affects glutathione metabolic process, in Neuroglia, Cell Line, Tumor (PMID 24276018)
- Hydrogen Peroxide affects glutathione metabolic process, in Hep G2 Cells (PMID 28213291)
- Hydrogen Peroxide affects glutathione metabolic process, in Leukocytes (PMID 32679257)
- Hydrogen Peroxide affects glutathione metabolic process, in Fibroblasts, Cells, Cultured (PMID 28285367)
- Hydrogen Peroxide affects glutathione metabolic process, in Retinal Ganglion Cells, Cell Line, Transformed, Intracellular Space (PMID 32980322)
- Hydrogen Peroxide affects glutathione metabolic process, in Jurkat Cells (PMID 38555047)
- Hydrogen Peroxide affects glutathione metabolic process, in Periodontal Ligament, Stem Cells, Cells, Cultured (PMID 39743035)
- [Hydrogen Peroxide affects glutathione metabolic process] which results in decreased abundance of Glutathione, in Neuroglia, Cell Line, Tumor (PMID 24276018)
- [Hydrogen Peroxide affects glutathione metabolic process] which results in decreased abundance of Glutathione, in Hep G2 Cells (PMID 28213291)
- [Hydrogen Peroxide affects glutathione metabolic process] which results in decreased abundance of Glutathione, in Leukocytes (PMID 32679257)
- [Hydrogen Peroxide affects glutathione metabolic process] which results in decreased abundance of Glutathione, in Fibroblasts, Cells, Cultured (PMID 28285367)
- [Hydrogen Peroxide affects glutathione metabolic process] which results in decreased abundance of Glutathione, in Retinal Ganglion Cells, Cell Line, Transformed, Intracellular Space (PMID 32980322)
- [Hydrogen Peroxide affects glutathione metabolic process] which results in decreased abundance of Glutathione, in Jurkat Cells (PMID 38555047)
- [Hydrogen Peroxide affects glutathione metabolic process] which results in decreased abundance of Glutathione, in Periodontal Ligament, Stem Cells, Cells, Cultured (PMID 39743035)
- Hydrogen Peroxide results in increased glutathione metabolic process, in Precursor Cells, B-Lymphoid, Myeloid Cells, Cell Line, Tumor (PMID 30388846)
- Hydrogen Peroxide results in increased glutathione metabolic process, in Neural Stem Cells, Cell Line, Tumor (PMID 27624276)
- Hydrogen Peroxide results in increased glutathione metabolic process, in Aorta, Endothelial Cells, Cells, Cultured (PMID 31935365)
- Hydrogen Peroxide results in increased glutathione metabolic process, in Nucleus Pulposus, Cells, Cultured (PMID 34499403)
- Hydrogen Peroxide results in increased glutathione metabolic process, in Hep G2 Cells (PMID 34655286)
- [Hydrogen Peroxide results in increased glutathione metabolic process] which results in decreased abundance of Glutathione, in Precursor Cells, B-Lymphoid, Myeloid Cells, Cell Line, Tumor (PMID 30388846)
- [Hydrogen Peroxide results in increased glutathione metabolic process] which results in decreased abundance of Glutathione, in Neural Stem Cells, Cell Line, Tumor (PMID 27624276)
- [Hydrogen Peroxide results in increased glutathione metabolic process] which results in decreased abundance of Glutathione, in Nucleus Pulposus, Cells, Cultured (PMID 34499403)
- [Hydrogen Peroxide results in increased glutathione metabolic process] which results in decreased abundance of Glutathione, in Hep G2 Cells (PMID 34655286)
- [Hydrogen Peroxide results in increased glutathione metabolic process] which results in increased abundance of Glutathione Disulfide, in Neural Stem Cells, Cell Line, Tumor (PMID 27624276)
- [Hydrogen Peroxide results in increased glutathione metabolic process] which results in increased oxidation of Glutathione, in Aorta, Endothelial Cells, Cells, Cultured (PMID 31935365)
- [Hydrogen Peroxide results in increased susceptibility to 4'-hydroxydiclofenac] which affects glutathione metabolic process, in HL-60 Cells (PMID 28754375)
- [[Hydrogen Peroxide results in increased susceptibility to 4'-hydroxydiclofenac] which affects glutathione metabolic process] which results in decreased abundance of Glutathione, in HL-60 Cells (PMID 28754375)
- [Hydrogen Peroxide results in increased susceptibility to Diclofenac] which affects glutathione metabolic process, in HL-60 Cells (PMID 28754375)
- [[Hydrogen Peroxide results in increased susceptibility to Diclofenac] which affects glutathione metabolic process] which results in decreased abundance of Glutathione, in HL-60 Cells (PMID 28754375)
- PPARG protein promotes the reaction [bergenin inhibits the reaction [Hydrogen Peroxide results in increased glutathione metabolic process]], in Nucleus Pulposus, Cells, Cultured (PMID 34499403)
- PPARG protein promotes the reaction [bergenin inhibits the reaction [[Hydrogen Peroxide results in increased glutathione metabolic process] which results in decreased abundance of Glutathione]], in Nucleus Pulposus, Cells, Cultured (PMID 34499403)
- Rutin inhibits the reaction [[Hydrogen Peroxide affects glutathione metabolic process] which results in decreased abundance of Glutathione], in Jurkat Cells (PMID 38555047)
- alpha-Tocopherol inhibits the reaction [Hydrogen Peroxide results in decreased glutathione peroxidase activity], in HaCaT Cells (PMID 36058301)
- Ascorbic Acid inhibits the reaction [Hydrogen Peroxide results in increased glutathione peroxidase activity], in Fibroblasts, Cells, Cultured (PMID 28285367)
- dendrobine inhibits the reaction [Hydrogen Peroxide results in decreased glutathione peroxidase activity], in HaCaT Cells (PMID 36058301)
- EUK-134 inhibits the reaction [Hydrogen Peroxide results in decreased glutathione peroxidase activity], in Brain, Cell Line, Tumor (PMID 25005833)
- [Hydrogen Peroxide co-treated with Metformin] results in decreased glutathione peroxidase activity, in Lung, Cell Line, Tumor (PMID 29185360)
- Hydrogen Peroxide results in decreased glutathione peroxidase activity, in Brain, Cell Line, Tumor (PMID 25005833, 25108166)
- Hydrogen Peroxide results in decreased glutathione peroxidase activity, in HaCaT Cells (PMID 36058301)
- Hydrogen Peroxide results in increased glutathione peroxidase activity, in Fibroblasts, Cells, Cultured (PMID 28285367)
- Hydrogen Peroxide results in increased glutathione peroxidase activity, in Trophoblasts, Cell Line (PMID 38574953)
- [Metformin co-treated with Hydrogen Peroxide] results in decreased glutathione peroxidase activity, in Hep G2 Cells (PMID 29185360)
- Quercetin inhibits the reaction [Hydrogen Peroxide results in decreased glutathione peroxidase activity], in Brain, Cell Line, Tumor (PMID 25108166)
- taxifolin inhibits the reaction [Hydrogen Peroxide results in increased glutathione peroxidase activity], in Trophoblasts, Cell Line (PMID 38574953)
- Hydrogen Peroxide results in increased heterotypic cell-cell adhesion, in Human Umbilical Vein Endothelial Cells (PMID 37648050)
- Phosphocreatine inhibits the reaction [Hydrogen Peroxide results in increased heterotypic cell-cell adhesion], in Human Umbilical Vein Endothelial Cells (PMID 37648050)
- Hydrogen Peroxide results in decreased histone H3-K18 acetylation, in Kidney Tubules, Epithelial Cells, Cell Line (PMID 27655674)
- Hydrogen Peroxide results in increased histone H3-K4 monomethylation, in Kidney Tubules, Epithelial Cells, Cell Line (PMID 27655674)
- Hydrogen Peroxide results in decreased homologous recombination, in Hep G2 Cells (PMID 33847444)
- Propolis inhibits the reaction [Hydrogen Peroxide results in decreased homologous recombination], in Hep G2 Cells (PMID 33847444)
- [bifenthrin affects hydrogen peroxide biosynthetic process] which results in increased abundance of Hydrogen Peroxide, in Neurons, Cell Line, Tumor (PMID 32061760)
- [bioallethrin affects hydrogen peroxide biosynthetic process] which results in increased abundance of Hydrogen Peroxide, in Erythrocytes (PMID 32097678)
- Hydrogen Peroxide results in increased hydrogen peroxide biosynthetic process, in Bronchi, Epithelial Cells, Cell Line (PMID 27323401)
- [IL1B protein affects hydrogen peroxide biosynthetic process] which results in increased abundance of Hydrogen Peroxide, in Neurons, Cell Line, Tumor (PMID 32061760)
- [nevadensin results in increased hydrogen peroxide biosynthetic process] which results in increased abundance of Hydrogen Peroxide, in HT29 Cells (PMID 34635930)
- [Glutathione results in increased hydrogen peroxide catabolic process] which results in decreased abundance of Hydrogen Peroxide, in HeLa Cells (PMID 31162603)
- [[Glutathione results in increased hydrogen peroxide catabolic process] which results in decreased abundance of Hydrogen Peroxide] which results in increased negative regulation of protein localization to nucleus, in HeLa Cells (PMID 31162603)
- [[[Glutathione results in increased hydrogen peroxide catabolic process] which results in decreased abundance of Hydrogen Peroxide] which results in increased negative regulation of protein localization to nucleus] which affects the localization of SOD1 protein, in HeLa Cells (PMID 31162603)
- [27-hydroxycholesterol affects hydrogen peroxide metabolic process] which results in increased abundance of Hydrogen Peroxide, in Hep G2 Cells (PMID 33880675)
- [4-cresol sulfate affects hydrogen peroxide metabolic process] which results in increased abundance of Hydrogen Peroxide, in Urinary Bladder, Cell Line, Tumor, Intracellular Space (PMID 31873818)
- [9,10-phenanthrenequinone affects hydrogen peroxide metabolic process] which results in increased abundance of Hydrogen Peroxide, in Skin, Cell Line, Tumor (PMID 32493877)
- [9,10-phenanthrenequinone affects hydrogen peroxide metabolic process] which results in increased abundance of Hydrogen Peroxide, in Brain, Microvessels, Endothelial Cells (PMID 34391839)
- Acetylcysteine inhibits the reaction [[Chlorpyrifos affects hydrogen peroxide metabolic process] which results in increased abundance of Hydrogen Peroxide], in MCF-7 Cells (PMID 33930485)
- Acetylcysteine inhibits the reaction [[Chlorpyrifos affects hydrogen peroxide metabolic process] which results in increased abundance of Hydrogen Peroxide], in Breast, Cell Line, Tumor (PMID 33930485)
- allyl sulfide inhibits the reaction [Arachidonic Acid promotes the reaction [[CYP2E1 protein affects hydrogen peroxide metabolic process] which results in increased abundance of Hydrogen Peroxide]], in Hep G2 Cells, Intracellular Space (PMID 22486562)
- [Arachidonic Acid affects hydrogen peroxide metabolic process] which results in increased abundance of Hydrogen Peroxide, in Hep G2 Cells, Extracellular Space (PMID 22486562)
- Arachidonic Acid promotes the reaction [[CYP2E1 protein affects hydrogen peroxide metabolic process] which results in increased abundance of Hydrogen Peroxide], in Hep G2 Cells, Intracellular Space (PMID 22486562)
- [Cadmium Chloride affects hydrogen peroxide metabolic process] which results in increased abundance of Hydrogen Peroxide, in Erythrocytes (PMID 37336463)
- [Camptothecin affects hydrogen peroxide metabolic process] which results in increased abundance of Hydrogen Peroxide, in Trophoblasts, Cell Line, Tumor (PMID 36336211)
- Carbidopa inhibits the reaction [[Carbon Tetrachloride affects hydrogen peroxide metabolic process] which results in increased abundance of Hydrogen Peroxide], in Liver, Cell Line (PMID 35202708)
- Carbidopa promotes the reaction [sarpogrelate inhibits the reaction [[Carbon Tetrachloride affects hydrogen peroxide metabolic process] which results in increased abundance of Hydrogen Peroxide]], in Liver, Cell Line (PMID 35202708)
- [Carbon Tetrachloride affects hydrogen peroxide metabolic process] which results in increased abundance of Hydrogen Peroxide, in Liver, Cell Line (PMID 35202708)
- catalase-polyethylene glycol inhibits the reaction [[9,10-phenanthrenequinone affects hydrogen peroxide metabolic process] which results in increased abundance of Hydrogen Peroxide], in Skin, Cell Line, Tumor (PMID 32493877)
- [Chlorpyrifos affects hydrogen peroxide metabolic process] which results in increased abundance of Hydrogen Peroxide, in MCF-7 Cells (PMID 33930485)
- [Chlorpyrifos affects hydrogen peroxide metabolic process] which results in increased abundance of Hydrogen Peroxide, in Breast, Cell Line, Tumor (PMID 33930485)
- Clorgyline inhibits the reaction [[Carbon Tetrachloride affects hydrogen peroxide metabolic process] which results in increased abundance of Hydrogen Peroxide], in Liver, Cell Line (PMID 35202708)
- Clorgyline promotes the reaction [sarpogrelate inhibits the reaction [[Carbon Tetrachloride affects hydrogen peroxide metabolic process] which results in increased abundance of Hydrogen Peroxide]], in Liver, Cell Line (PMID 35202708)
- [Colforsin affects hydrogen peroxide metabolic process] which results in decreased abundance of Hydrogen Peroxide, in Trophoblasts, Cell Line, Tumor (PMID 36336211)
- [CYP2E1 protein affects hydrogen peroxide metabolic process] which results in increased abundance of Hydrogen Peroxide, in Hep G2 Cells, Intracellular Space (PMID 22486562)
- CYP2E1 protein promotes the reaction [[Arachidonic Acid affects hydrogen peroxide metabolic process] which results in increased abundance of Hydrogen Peroxide], in Hep G2 Cells, Extracellular Space (PMID 22486562)
- diphenyleneiodonium inhibits the reaction [[KRAS protein mutant form affects hydrogen peroxide metabolic process] which results in increased abundance of Hydrogen Peroxide], in Embryo, Mammalian, Fibroblasts (PMID 33380422)
- Dithiothreitol inhibits the reaction [[4-cresol sulfate affects hydrogen peroxide metabolic process] which results in increased abundance of Hydrogen Peroxide], in Urinary Bladder, Cell Line, Tumor, Intracellular Space (PMID 31873818)
- [Ivermectin affects hydrogen peroxide metabolic process] which results in increased abundance of Hydrogen Peroxide, in Bone and Bones, Cell Line, Tumor (PMID 36503300)
- [KRAS protein mutant form affects hydrogen peroxide metabolic process] which results in increased abundance of Hydrogen Peroxide, in Embryo, Mammalian, Fibroblasts (PMID 33380422)
- Losartan inhibits the reaction [[KRAS protein mutant form affects hydrogen peroxide metabolic process] which results in increased abundance of Hydrogen Peroxide], in Embryo, Mammalian, Fibroblasts (PMID 33380422)
- MAOA protein affects the reaction [[Carbon Tetrachloride affects hydrogen peroxide metabolic process] which results in increased abundance of Hydrogen Peroxide], in Liver, Cell Line (PMID 35202708)
- MitoTEMPO inhibits the reaction [[Carbon Tetrachloride affects hydrogen peroxide metabolic process] which results in increased abundance of Hydrogen Peroxide], in Liver, Cell Line, Intracellular Space (PMID 35202708)
- MitoTEMPO inhibits the reaction [[Carbon Tetrachloride affects hydrogen peroxide metabolic process] which results in increased abundance of Hydrogen Peroxide], in Liver, Cell Line (PMID 35202708)
- [mono-(2-ethylhexyl)phthalate affects hydrogen peroxide metabolic process] which results in increased abundance of Hydrogen Peroxide, in Neutrophils (PMID 20453712)
- [ortho-topolin riboside affects hydrogen peroxide metabolic process] which results in increased abundance of Hydrogen Peroxide, in A549 Cells (PMID 35066937)
- [S-(1,2-dichlorovinyl)cysteine affects hydrogen peroxide metabolic process] which results in increased abundance of Hydrogen Peroxide, in Trophoblasts, Cell Line, Tumor (PMID 36336211)
- sarpogrelate inhibits the reaction [[Carbon Tetrachloride affects hydrogen peroxide metabolic process] which results in increased abundance of Hydrogen Peroxide], in Liver, Cell Line (PMID 35202708)
- sarpogrelate promotes the reaction [Carbidopa inhibits the reaction [[Carbon Tetrachloride affects hydrogen peroxide metabolic process] which results in increased abundance of Hydrogen Peroxide]], in Liver, Cell Line (PMID 35202708)
- sarpogrelate promotes the reaction [Clorgyline inhibits the reaction [[Carbon Tetrachloride affects hydrogen peroxide metabolic process] which results in increased abundance of Hydrogen Peroxide]], in Liver, Cell Line (PMID 35202708)
- [SIRT6 protein affects hydrogen peroxide metabolic process] which results in decreased abundance of Hydrogen Peroxide, in HEK293 Cells (PMID 36356655)
- [tert-Butylhydroperoxide affects hydrogen peroxide metabolic process] which results in increased abundance of Hydrogen Peroxide, in Neurons, Cell Line, Tumor (PMID 34029635)
- [TGFB1 protein affects hydrogen peroxide metabolic process] which results in increased abundance of Hydrogen Peroxide, in Retina, Cell Line, Tumor (PMID 33412154)
- Troglitazone inhibits the reaction [[mono-(2-ethylhexyl)phthalate affects hydrogen peroxide metabolic process] which results in increased abundance of Hydrogen Peroxide], in Neutrophils (PMID 20453712)
- tubeimoside II inhibits the reaction [[TGFB1 protein affects hydrogen peroxide metabolic process] which results in increased abundance of Hydrogen Peroxide], in Retina, Cell Line, Tumor (PMID 33412154)
